Reaction: L-Citrulline <-> L-Citrulline (SABIO-RK)
MetaNetX Reaction: MNXR96735
MetaCyc Reaction: TRANS-RXN-227

Rattus norvegicus: enzyme. Source: Role of L-citrulline transport in nitric oxide synthesis in rat aortic smooth muscle cells activated with LPS and interferon-gamma (PMID 12967947).
  L-Citrulline => L-Citrulline; tissue vascular smooth muscle cell; rate law Michaelis-Menten; pH 7.4, 37 °C; Vmax 9.833e-08 ± 1e-08 mol s^-1 g^-1, concentration(L-Citrulline) 5e-05 to 0.005 M, Km(L-Citrulline) 0.0016 ± 0.0002 M
  L-Citrulline => L-Citrulline; tissue vascular smooth muscle cell; activated by Interferon gamma, Lipopolysaccharide; rate law Michaelis-Menten; pH 7.4, 37 °C; Vmax 1.15e-07 ± 1.5e-08 mol s^-1 g^-1, concentration(L-Citrulline) 5e-05 to 0.005 M, concentration(Interferon gamma) 0.0008333 katal l^-1, Km(L-Citrulline) 0.0024 ± 0.0004 M, concentration(Lipopolysaccharide) 0.1 mg/ml
  L-Citrulline => L-Citrulline; tissue vascular smooth muscle cell; inhibited by 2-Aminobicycloheptane-2-carboxylic acid; rate law Inhibition; pH 7.4, 37 °C; concentration(L-Citrulline) 0.0001 M, Ki(2-Aminobicycloheptane-2-carboxylic acid) 0.0002 M, concentration(2-Aminobicycloheptane-2-carboxylic acid) 0.00025 to 0.005 M
  L-Citrulline => L-Citrulline; tissue vascular smooth muscle cell; inhibited by 6-Diazo-5-oxo-L-norleucine; rate law Inhibition; pH 7.4, 37 °C; Ki(6-Diazo-5-oxo-L-norleucine) 0.0008 M, concentration(6-Diazo-5-oxo-L-norleucine) 0.00025 to 0.005 M, concentration(L-Citrulline) 0.0001 M
  L-Citrulline => L-Citrulline; tissue vascular smooth muscle cell; rate law Inhibition; pH 7.4, 37 °C; Ki(L-Citrulline) 0.0004 M
Also curated for: Rattus norvegicus EC - (PMID 12967947).